PMID:26754646-KRC Myo3a Myo3b
GO-CAM causal activity model. Organism: Mus musculus.
?? need IDs for new alleles of Myo3a & Myo3b ??
J:230827
Myo3a = MGI:2183924
Myo3b = MGI:2448580
Gene products: Adgrv1, Coro1a, Espn, Espnl, Morn4, Myo3a, Myo3b, Myo7a, Pcdh15, Ush1c

Activities:
1. activity of Myo3a [PMID 26754646]
   occurs in: stereocilium tip [PMID 26754646]
   part of: regulation of actin filament length (part of auditory receptor cell stereocilium organization (part of sensory perception of sound; occurs in cochlear outer hair cell)) [PMID 26754646]
2. activity of Myo3b [PMID 26754646]
   occurs in: stereocilium tip [PMID 26754646]
   part of: regulation of actin filament length (part of auditory receptor cell stereocilium organization (part of sensory perception of sound; occurs in cochlear inner hair cell)) [PMID 26754646]
3. activity of Myo3a [PMID 26754646]
   occurs in: stereocilium tip [PMID 26754646]
   part of: regulation of actin filament length (part of auditory receptor cell stereocilium organization (part of sensory perception of sound; occurs in cochlear inner hair cell)) [PMID 26754646]
4. activity of Myo3b [PMID 26754646]
   occurs in: stereocilium tip [PMID 26754646]
   part of: regulation of actin filament length (part of auditory receptor cell stereocilium organization (part of sensory perception of sound; occurs in cochlear outer hair cell)) [PMID 26754646]
5. activity of Espn [PMID 26754646]
   occurs in: stereocilium tip [PMID 26754646]; cochlear inner hair cell [PMID 26754646]
6. activity of Espn [PMID 26754646]
   occurs in: stereocilium tip [PMID 26754646]; cochlear outer hair cell [PMID 26754646]
7. activity of Morn4 [PMID 26754646]
   occurs in: stereocilium tip [PMID 26754646]; cochlear inner hair cell [PMID 26754646]
8. activity of Morn4 [PMID 26754646]
   occurs in: stereocilium tip [PMID 26754646]; cochlear outer hair cell [PMID 26754646]
9. activity of Espnl [PMID 26754646]
   occurs in: stereocilium tip [PMID 26754646]; cochlear outer hair cell
10. activity of Coro1a [PMID 26754646]
   occurs in: stereocilium tip [PMID 26754646]; cochlear outer hair cell [PMID 26754646]
11. activity of Myo7a [PMID 26754646]
   occurs in: cochlear outer hair cell [PMID 26754646]; stereocilium [PMID 26754646]
12. activity of Adgrv1 [PMID 26754646]
   occurs in: stereocilium [PMID 26754646]; cochlear outer hair cell [PMID 26754646]
13. activity of Pcdh15 [PMID 26754646]
   occurs in: stereocilium [PMID 26754646]; cochlear outer hair cell [PMID 26754646]
14. activity of Ush1c [PMID 26754646]
   occurs in: stereocilium [PMID 26754646]; cochlear outer hair cell [PMID 26754646]